Thiamine diphosphate biosynthesis in Bacillus anthracis

Class: Cofactor biosynthesis

Member: Phosphomethylpyrimidine synthase, gene thiC (BA_5463), UniProt Q81WY7, EC 4.1.99.17
  5-amino-1-(5-phospho-beta-D-ribosyl)imidazole + S-adenosyl-L-methionine = 4-amino-2-methyl-5-(phosphooxymethyl)pyrimidine + CO + 5'-deoxyadenosine + formate + L-methionine + 3 H(+) [RHEA:24840]
  Cofactors: [4Fe-4S] cluster
  Evidence for the pathway: by sequence model
Member: Thiazole synthase, gene thiG (BA_0732), UniProt Q81UX4, EC 2.8.1.10
  [ThiS sulfur-carrier protein]-C-terminal-Gly-aminoethanethioate + 2-iminoacetate + 1-deoxy-D-xylulose 5-phosphate = [ThiS sulfur-carrier protein]-C-terminal Gly-Gly + 2-[(2R,5Z)-2-carboxy-4-methylthiazol-5(2H)-ylidene]ethyl phosphate + 2 H2O + H(+) [RHEA:26297]
  Location: Cytoplasm
  Evidence for the pathway: by sequence model
Member: Probable tRNA sulfurtransferase, gene thiI (BA_4899), UniProt Q81KU0, EC 2.8.1.4
  [ThiI sulfur-carrier protein]-S-sulfanyl-L-cysteine + a uridine in tRNA + 2 reduced [2Fe-2S]-[ferredoxin] + ATP + H(+) = [ThiI sulfur-carrier protein]-L-cysteine + a 4-thiouridine in tRNA + 2 oxidized [2Fe-2S]-[ferredoxin] + AMP + diphosphate [RHEA:24176]
  [ThiS sulfur-carrier protein]-C-terminal Gly-Gly-AMP + S-sulfanyl-L-cysteinyl-[cysteine desulfurase] + AH2 = [ThiS sulfur-carrier protein]-C-terminal-Gly-aminoethanethioate + L-cysteinyl-[cysteine desulfurase] + A + AMP + 2 H(+) [RHEA:43340]
  Location: Cytoplasm

Sub-pathway: 4-methyl-5-(2-phosphoethyl)-thiazole from 5-(2-hydroxyethyl)-4-methylthiazole
Step 1 of 1: Hydroxyethylthiazole kinase, gene thiM (BA_0376), UniProt Q81Z96, EC 2.7.1.50
  5-(2-hydroxyethyl)-4-methylthiazole + ATP = 4-methyl-5-(2-phosphooxyethyl)-thiazole + ADP + H(+) [RHEA:24212]
  Cofactors: Mg(2+)
  Evidence for the pathway: by sequence model

Sub-pathway: thiamine phosphate from 4-amino-2-methyl-5-diphosphomethylpyrimidine and 4-methyl-5-(2-phosphoethyl)-thiazole
Step 1 of 1: Thiamine-phosphate synthase, gene thiE (BA_0377), UniProt Q81Z95, EC 2.5.1.3
  2-[(2R,5Z)-2-carboxy-4-methylthiazol-5(2H)-ylidene]ethyl phosphate + 4-amino-2-methyl-5-(diphosphooxymethyl)pyrimidine + 2 H(+) = thiamine phosphate + CO2 + diphosphate [RHEA:47844]
  2-(2-carboxy-4-methylthiazol-5-yl)ethyl phosphate + 4-amino-2-methyl-5-(diphosphooxymethyl)pyrimidine + 2 H(+) = thiamine phosphate + CO2 + diphosphate [RHEA:47848]
  4-methyl-5-(2-phosphooxyethyl)-thiazole + 4-amino-2-methyl-5-(diphosphooxymethyl)pyrimidine + H(+) = thiamine phosphate + diphosphate [RHEA:22328]
  Cofactors: Mg(2+)
  Function: Condenses 4-methyl-5-(beta-hydroxyethyl)thiazole monophosphate (THZ-P) and 2-methyl-4-amino-5-hydroxymethyl pyrimidine pyrophosphate (HMP-PP) to form thiamine monophosphate (TMP).
  Evidence for the pathway: by sequence model
